Pathway figure: Proposed model for the role of MYB72 in the signal transduction pathway controlling rhizobacteria-mediated ISR
Paper: MYB72 Is Required in Early Signaling Steps of Rhizobacteria-Induced Systemic Resistance in Arabidopsis. Sjoerd Van der Ent, et al. Plant Physiol. 2008 Mar;146(3):1293-1304. PMC2259080, F8
Candidate Homo sapiens genes, from OCR of the figure and alias matching: NPR1

Caption: Proposed model for the role of MYB72 in the signal transduction pathway controlling rhizobacteria-mediated ISR. Colonization of the roots by ISR-inducing P. fluorescens WCS417r leads to a local, ET-independent activation of the transcription factor gene MYB72. Downstream of, or in parallel with, MYB72, an as-yet-unidentified ET signaling component is required in the roots for the onset of broad-spectrum ISR in the leaves. Because EIL3 interacts with MYB72 in vitro, EIL3 is a potential candidate in this respect. Systemically, the ISR signal transduction cascade requires responsiveness to both JA and ET and is dependent on NPR1. Finally, induction of ISR is associated with priming for enhanced expression of a large set of JA- and ET-responsive genes that becomes apparent only after pathogen attack. This allows the plant to react more effectively to an invading pathogen, which may explain the broad-spectrum characteristic of rhizobacteria-mediated ISR.
